Organism: Mycobacterium tuberculosis (strain ATCC 25618 / H37Rv)

Sub-pathway: myo-inositol from D-glucose 6-phosphate
Step 2 of 2: Probable inositol 1-monophosphatase ImpA, gene impA (Rv1604), UniProt O53907, EC 3.1.3.25
  a myo-inositol phosphate + H2O = myo-inositol + phosphate [RHEA:24056]
  Cofactors: Mg(2+)
Step 2 of 2: Inositol-1-monophosphatase SuhB, gene suhB (Rv2701c), UniProt P9WKI9, EC 3.1.3.25
  a myo-inositol phosphate + H2O = myo-inositol + phosphate [RHEA:24056] PMID:11914086
  Cofactors: Mg(2+)
  Regulation: Inhibited by Li(+) with IC50 value of 0.9 mM but not by Na(+) or K(+). Also inhibited by Zn(2+) (IC50 value of 0.5 uM) and by concentrations of Mg(2+) higher than 100 mM.
  Function: Catalyzes the dephosphorylation of inositol 1-phosphate (I-1-P) to yield free myo-inositol, a key metabolite in mycobacteria. Is also able to hydrolyze a variety of polyol phosphates such as glucitol-6-phosphate, inositol 2-phosphate (I-2-P), glycerol-2-phosphate, and 2'-AMP, albeit with reduced efficiency.

Pathway: myo-inositol biosynthesis (polyol metabolism) in Mycobacterium tuberculosis (strain ATCC 25618 / H37Rv).
